CAZyme families acting on alpha-rhamnoside
==========================================

Family to substrate map curated by dbCAN from CAZy.

GH78: alpha-L-rhamnosidase (EC 3.2.1.40); acts on alpha-L-rhamnosidase in polyphenol (naringin, rutin, hesperidin), ulvan, pectin, arabinogalactan-protein